EC 2.1.1.B123: 16S rRNA (uridine1369-2'-O)-methyltransferase (BRENDA)

Protein in Homo sapiens: MRM2 (Q9UI43) [Garone 2017, Lee 2014, Rorbach 2014]
Natural substrates and products in Homo sapiens: S-adenosyl-L-methionine + uridine1369 in 16S rRNA -> S-adenosyl-L-homocysteine + 2'-O-methyluridine1369 in 16S rRNA [Garone 2017, Lee 2014]
Function in Homo sapiens: physiological function (siRNA directed against MRM2 results in loss of methylation at at residue U1369 of 16S RNA and in a general suppression of cell growth) [Lee 2014]; physiological function (MRM2 and MRM3 are responsible for modification of nucleotides of the 16S rRNA A-loop, an essential component of the peptidyl transxadferase center. Inactivation of MRM2 or MRM3 in human cells by RNA interference results in respiratory incompetence as a consequence of diminished mitochondrial translation. Ineffective translation in MRM2- and MRM3-depleted cells results from aberxadrant assembly of the large subunit of the mitochondrial ribosome) [Rorbach 2014]
Localisation in Homo sapiens: mitochondrion [Rorbach 2014]
Source tissue in Homo sapiens: HEK-293 cell [Lee 2014]; HeLa cell [Lee 2014]
Variants in Homo sapiens: G189R (mutation identified in a 7-year-old boy with childhood-onset rapidly progressive encephalomyopathy and stroke-like episodes) [Garone 2017]
Cloning in Homo sapiens: expression in HeLa cell [Rorbach 2014]
Application in Homo sapiens: medicine (mutation G189R identified in a 7-year-old boy with childhood-onset rapidly progressive encephalomyopathy and stroke-like episodes. Multiple OXPHOS defects and decreased mtDNA copy number (40%) are detected in muscle homogenate. Symptoms are similar to mitochondrial encephalopathy, lactic acidosis and stroke-like episodes (MELAS) syndrome. A yeast MRM2 knockout mutant shows a defect in respiration and the reduction of the 2'-O-methylmodification at position U2791 in the yeast mitochondrial 21S rRNA. Complementation of the yeast knockout mutant with the human mutant Mrm2 fails to rescue the respiratory phenotype, which is instead completely rescued by expressing the wild-type allele) [Garone 2017]
Names used in Homo sapiens: MRM2 [Garone 2017, Rorbach 2014]; FtsJ2 [Rorbach 2014]; RRMJ2 [Rorbach 2014]

References:
[Garone 2017] Garone, C.; DSouza, A.R.; Dallabona, C.; Lodi, T.; Rebelo-Guiomar, P.; Rorbach, J.; Donati, M.A.; Procopio, E.; Montomoli, M.; Guerrini, R.; Zeviani, M.; Calvo, S.E.; Mootha, V.K.; DiMauro, S.; Ferrero, I.; Minczuk, M. Defective mitochondrial rRNA methyltransferase MRM2 causes MELAS-like clinical syndrome (2017), Hum. Mol. Genet., 26, 4257-4266 .
[Lee 2014] Lee, K.W.; Bogenhagen, D.F. Assignment of 2'-O-methyltransferases to modification sites on the mammalian mitochondrial large subunit 16 S ribosomal RNA (rRNA) (2014), J. Biol. Chem., 289, 24936-24942 .
[Rorbach 2014] Rorbach, J.; Boesch, P.; Gammage, P.A.; Nicholls, T.J.J.; Pearce, S.F.; Patel, D.; Hauser, A.; Perocchi, F.; Minczuk, M. MRM2 and MRM3 are involved in biogenesis of the large subunit of the mitochondrial ribosome (2014), Mol. Biol. Cell, 25, 2542-2555 /.